microRNA: hsa-miR-616-5p
Species: Homo sapiens
Database: DIANA-TarBase

Experimentally supported targets (68):
MAT2B, RUFY3, MRPS15, FARP2, COL1A2, TCP11L1, INHBA, ENAH, GNA13, BTG2, PPIB, UBXN2B, NUP210, HIPK2, FAM217B, MDN1, KLHL15, TTC39B, ZCCHC8, RANBP6, KNSTRN, PHF20L1, MINDY2, B2M, SCN9A,
DCTN4, PAFAH1B1, GOLGA3, PCF11, CCDC117, SMAD4, DEPDC5, SH2B3, NFIX, RCAN3, TMEM123, ERLIN2, UBE2Z, ATXN1, CEBPB, LDB1, MAP3K13, TP53INP1, XIAP, HSP90AA1, RSRP1, STRADA, MYEF2, RAPGEF1, PRDM1,
TES, CPEB4, ZNF562, GIGYF2, POLR1G, RGS5, SLU7, G2E3, VCPIP1, C21orf91, F11R, PTAR1, ROR1, RBBP6, VCL, CCNT2, MRFAP1, NCOA4
